4 reactions in ModelSEED biochemistry, ordered through shared intermediates.

1. UDPglucose:flavonol 3-O-D-glucosyltransferase (rxn04463): UDP-glucose + Luteolin => UDP + H+ + Kaempferol 3-O-glucoside. EC 2.4.1.91; dG'0 -17.7 +/- 0.5 kcal/mol (eQuilibrator)
2. unnamed reaction (rxn48460): UDP-glucose + Kaempferol 3-O-glucoside <=> UDP + H+ + kaempferol 3-O-beta-gentiobioside. dG'0 -3.0 +/- 0.6 kcal/mol (eQuilibrator)
3. RXN1F-461.c (rxn26524): Kaempferol + UDP-GLUCOSE => UDP + H+ + Kaempferol 3-O-glucoside. EC 2.4.1.91; dG'0 -19.0 +/- 0.4 kcal/mol (eQuilibrator)
4. RXN1F-461.e.maizeexp.CPD-12575 (rxn38541): UDP-glucose + Kaempferol => UDP + H+ + Kaempferol 3-O-glucoside. EC 2.4.1.91; dG'0 -18.3 +/- 0.5 kcal/mol (eQuilibrator)

These steps belong to the MetaCyc pathway kaempferol gentiobioside biosynthesis.
Classes: Flavonol Biosynthesis; Flavonoid Biosynthesis; Phenylpropanoid Derivative Biosynthesis; Secondary Metabolite Biosynthesis
Contained in: kaempferol glycoside biosynthesis (Arabidopsis); superpathway of flavones and derivatives biosynthesis